EC 3.5.1.17: acyl-lysine deacylase (BRENDA)
Reaction: N6-acyl-L-lysine + H2O = a carboxylate + L-lysine
Class: Hydrolases > Acting on carbon-nitrogen bonds, other than peptide bonds > In linear amides
Synonyms: ELA, epsilon-lysine acylase, epsilon-N-acyl-L-lysine amidohydrolase, kidney epsilon-lysine acylase, More
BRENDA pathways: arginine metabolism
KEGG pathways: Biosynthesis of secondary metabolites; Lysine degradation
MetaCyc pathways: L-ornithine biosynthesis I

Protein:
- Mushroom, Pseudomonas sp. [Chibata 1970]
- EA ATCC 23584; Achromobacter pestifer [Chibata 1970]
- No. 10, mould; Aspergillus oryzae [Chibata 1970]
- chicken; Gallus gallus [Chibata 1970, Leclerc 1968]
- pig; Sus scrofa [Chibata 1970, Leclerc 1968]
- pigeon; Columba sp. [Chibata 1970, Leclerc 1968]
- rat; Rattus norvegicus [Chibata 1970, Leclerc 1968]
- FRZ00_28340 (C4B800); Streptomyces mobaraensis [Koreishi 2009]

Natural substrates and products:
- epsilon-N-acyl-L-lysine + H2O -> ?; Gallus gallus, Rattus norvegicus, Sus scrofa, Pseudomonas sp., Mushroom, Aspergillus oryzae, Achromobacter pestifer, Columba sp. [Chibata 1970, Leclerc 1968]

Substrates and products:
- Sm-ELA catalyzes not only the hydrolysis of various Nepsilon-acyl-L-lysines but also the synthesis of Nepsilon-acyl-L-lysines from L-lysine hydrochloride and medium-/long-chain fatty acids, including Nepsilon-lauroyl-L-lysine; Streptomyces mobaraensis [Koreishi 2009]
- enzyme is inducibly formed by N6-benzoyl-L-, -D-, or -DL-lysine, no optical specificity on hydrolysis of N6-acyl-DL-lysine, the differences indicate that the epsilon-lysine acylases from animal, mould and bacterial sources are different enzymes; Aspergillus oryzae [Chibata 1970]
- acetyl-methionine + H2O -> methionine; Sus scrofa [Leclerc 1968]
- N2-acetyl-L-lysine + H2O -> L-lysine + acetate; Gallus gallus, Sus scrofa [Leclerc 1968]
- N2-benzoyl-L-lysine + H2O -> L-lysine + benzoate; Gallus gallus, Rattus norvegicus, Sus scrofa, Columba sp. [Leclerc 1968]
- N4-acetyl-L-diaminobutyric acid + H2O -> L-diaminobutyrate + acetate; Gallus gallus [Leclerc 1968]
- N5-nicotinyl-L-ornithine + H2O -> L-ornithine + nicotinate; Gallus gallus, Columba sp. [Leclerc 1968]
- N5-propionyl-L-ornithine + H2O -> L-ornithine + propionate; Gallus gallus, Columba sp. [Leclerc 1968]
- N6-acetyl-L-lysine + H2O -> L-lysine + acetate; Gallus gallus, Rattus norvegicus, Sus scrofa, Achromobacter pestifer [Chibata 1970, Leclerc 1968]
- N6-acetyl-ornithine + H2O -> L-ornithine + acetate; Gallus gallus, Columba sp. [Leclerc 1968]
- N6-acyl-L-lysine + H2O -> a carboxylate + L-lysine (the enzyme specifically catalyzes hydrolysis of the epsilon-amide bond in various Nepsilon-acyl-L-lysines); Streptomyces mobaraensis [Koreishi 2009]
- N6-acyl-L-lysine + H2O -> L-lysine + carboxylic acid; Achromobacter pestifer [Chibata 1970]
- N6-alpha-naphthoyl-L-lysine + H2O -> L-lysine + 1-naphthol; Achromobacter pestifer [Chibata 1970]
- N6-benzoyl-L-lysine + H2O -> L-lysine + benzoate; Gallus gallus, Rattus norvegicus, Sus scrofa, Pseudomonas sp., Aspergillus oryzae, Achromobacter pestifer, Columba sp. [Chibata 1970, Leclerc 1968]
- N6-butyryl-L-lysine + H2O -> L-lysine + butanoate; Achromobacter pestifer [Chibata 1970]
- N6-caproyl-L-lysine + H2O -> L-lysine + n-hexanoate; Achromobacter pestifer [Chibata 1970]
- N6-caprylyl-L-lysine + H2O -> L-lysine + caprylic acid; Achromobacter pestifer [Chibata 1970]
- N6-carbobenzoxy-L-lysine + H2O -> L-lysine + benzoate; Gallus gallus, Achromobacter pestifer, Columba sp. [Chibata 1970, Leclerc 1968]
- N6-chloroacetyl-L-lysine + H2O -> L-lysine + chloroacetate; Gallus gallus, Rattus norvegicus, Achromobacter pestifer, Columba sp. [Chibata 1970, Leclerc 1968]
- N6-chloroacetyl-L-lysine + H2O -> L-lysine + chloroacetate (very slight activity); Rattus norvegicus [Leclerc 1968]
- N6-chloroacetyl-ornithine + H2O -> L-ornithine + chloroacetate; Gallus gallus, Columba sp. [Leclerc 1968]
- N6-cyclohexanecarboxyl-L-lysine + H2O -> L-lysine + cyclohexanecarboxylate; Achromobacter pestifer [Chibata 1970]
- N6-dichloroacetyl-L-lysine + H2O -> L-lysine + dichloroacetate; Achromobacter pestifer [Chibata 1970]
- N6-formyl-L-lysine + H2O -> L-lysine + formate; Rattus norvegicus, Sus scrofa [Leclerc 1968]
- N6-glycyl-L-lysine + H2O -> L-lysine + glycine; Achromobacter pestifer [Chibata 1970]
- N6-iodoacetyl-L-lysine + H2O -> L-lysine + iodoacetate; Achromobacter pestifer [Chibata 1970]
- N6-isobutyryl-L-lysine + H2O -> L-lysine + isobutyrate; Achromobacter pestifer [Chibata 1970]
- N6-m-nitrobenzoyl-L-lysine + H2O -> L-lysine + 3-nitrobenzoate; Achromobacter pestifer [Chibata 1970]
- N6-metacrylyl-L-lysine + H2O -> L-lysine + ?; Achromobacter pestifer [Chibata 1970]
- N6-nicotinyl-L-Lysine + H2O -> L-lysine + nicotinate; Gallus gallus, Columba sp. [Leclerc 1968]
- N6-p-nitrobenzoyl-L-lysine + H2O -> L-lysine + 4-nitrobenzoate; Achromobacter pestifer [Chibata 1970]
- N6-phenylacetyl-L-lysine + H2O -> L-lysine + phenylacetate; Achromobacter pestifer [Chibata 1970]
- N6-propionyl-lysine + H2O -> L-lysine + propionate; Gallus gallus, Columba sp. [Leclerc 1968]
- N6-propionyl-ornithine + H2O -> L-ornithine + propionate; Gallus gallus, Columba sp. [Leclerc 1968]
- N6-trichloroacetyl-L-lysine + H2O -> L-lysine + trichloroacetate; Achromobacter pestifer [Chibata 1970]
- zeta-N-acetyl-DL-homolysine + H2O -> ?; Gallus gallus [Leclerc 1968]

Inhibitors (-):
- Ag+; Achromobacter pestifer [Chibata 1970]
- citrate (slight inhibitory effect); Achromobacter pestifer [Chibata 1970]
- diphosphate (marked inhibition); Achromobacter pestifer [Chibata 1970]
- EDTA (slight inhibitory effect); Achromobacter pestifer [Chibata 1970]
- Hg+; Achromobacter pestifer [Chibata 1970]
- Hg2+; Achromobacter pestifer [Chibata 1970]
- Monoiodoacetic acid; Achromobacter pestifer [Chibata 1970]
- omega-chloroacetophenone; Achromobacter pestifer [Chibata 1970]
- oxalate (marked inhibition); Achromobacter pestifer [Chibata 1970]
- p-chloromercuribenzoate (inhibition is completely recovered by addition of cysteine); Achromobacter pestifer [Chibata 1970]

KM:
- 0.1 mM for N6-benzoyl-L-lysine; Achromobacter pestifer [Chibata 1970]
- 0.29 mM for N6-chloroacetyl-L-lysine; Achromobacter pestifer [Chibata 1970]
- 0.5 mM for N6-acetyl-L-lysine; Achromobacter pestifer [Chibata 1970]

Specific activity:
- 0.087 µmol/min/mg; Sus scrofa [Leclerc 1968]
- 14.5 µmol/min/mg (homogenous protein, vertical zone electrophoresis, purification 60.4fold); Achromobacter pestifer [Chibata 1970]
- 240 µmol/min/mg (cell-free extract, purification 1fold); Achromobacter pestifer [Chibata 1970]
- 2500-2800 µmol/min/mg (purified recombinant enzyme, pH not specified in the publication, temperature not specified in the publication); Streptomyces mobaraensis [Koreishi 2009]

Source tissue:
- brain; Gallus gallus, Rattus norvegicus, Sus scrofa, Columba sp. [Chibata 1970]
- heart; Gallus gallus, Rattus norvegicus, Sus scrofa, Columba sp. [Chibata 1970]
- kidney (richest source); Gallus gallus, Rattus norvegicus, Sus scrofa, Columba sp. [Chibata 1970, Leclerc 1968]
- liver; Gallus gallus, Rattus norvegicus, Sus scrofa, Columba sp. [Chibata 1970]
- pancreas; Gallus gallus, Rattus norvegicus, Sus scrofa, Columba sp. [Chibata 1970]
- spleen; Gallus gallus, Rattus norvegicus, Sus scrofa, Columba sp. [Chibata 1970]

Subunits:
- x * 55816, sequence calculation; Streptomyces mobaraensis [Koreishi 2009]

Molecular weight:
- 55816 Da (x * 55816, sequence calculation); Streptomyces mobaraensis [Koreishi 2009]

pH optimum:
- 4.8-5.2; Achromobacter pestifer [Chibata 1970]
- 6; Pseudomonas sp. [Chibata 1970]
- 7; Rattus norvegicus [Chibata 1970]
- 8 (enzyme activity in glycine buffer is about 20% higher than in phosphate buffer); Rattus norvegicus, Sus scrofa [Leclerc 1968]
- 8.2-8.4; Aspergillus oryzae [Chibata 1970]
- 9; Gallus gallus, Columba sp. [Leclerc 1968]

Storage:
- 0°C, 60% ammonium sulfate, can be stored several months without decrease of activity; Achromobacter pestifer [Chibata 1970]

Cloning:
- DNA and amino acid sequence determination and analysis, sequence comparisons, overexpression as soluble secreted enzyme in Streptomyces lividans strain TK24, subcloning in Escherichia coli strain DH5alpha; Streptomyces mobaraensis [Koreishi 2009]

Purification:
- recombinant enzyme to homogeneity; Streptomyces mobaraensis [Koreishi 2009]

Names used:
- the enzyme belongs to the YtcJ-like metal-dependent amidohydrolase family, which is further characterized as the metallo-dependent hydrolase superfamily; Streptomyces mobaraensis [Koreishi 2009]
- ELA; Streptomyces mobaraensis [Koreishi 2009]
- epsilon-lysine acylase; Gallus gallus, Rattus norvegicus, Achromobacter pestifer, Columba sp., Streptomyces mobaraensis [Chibata 1970, Leclerc 1968, Koreishi 2009]
- epsilon-N-acyl-L-lysine amidohydrolase; Achromobacter pestifer [Chibata 1970]
- kidney epsilon-lysine acylase; Gallus gallus, Rattus norvegicus, Sus scrofa, Columba sp. [Leclerc 1968]

References:
[Chibata 1970] Chibata, I.; Ishikawa, T.; Tosa, T. epsilon-lysine acylase from Achromobacter pestifer (1970), Methods Enzymol., 19, 756-762.
[Leclerc 1968] Leclerc, J.; Benoiton, L. Further studies on epsilon-lysine acylase. The omega-N-acyl-diamino acid hydrolase activity of avian kidney (1968), Can. J. Biochem., 46, 471-474.
[Koreishi 2009] Koreishi, M.; Kawasaki, R.; Imanaka, H.; Imamura, K.; Takakura, Y.; Nakanishi, K. Efficient Nepsilon-lauroyl-L-lysine production by recombinant epsilon-lysine acylase from Streptomyces mobaraensis (2009), J. Biotechnol., 141, 160-165.